decahydro-3-hydroxy-5-(5'-hydroxyoctyl)-2-methylquinoline
Homo sapiens, Comparative Toxicogenomics Database, MeSH C461204

Effects on cell and tissue processes:
- [epigallocatechin gallate affects regulation of cellular metabolic process] which results in decreased abundance of decahydro-3-hydroxy-5-(5'-hydroxyoctyl)-2-methylquinoline, in HT29 Cells (PMID 32512070)
